Pathway figure: MicroRNA-630 suppresses tumor metastasis through the TGF-Beta- miR-630-Slug signaling pathway and correlates inversely with poor prognosis in hepatocellular carcinoma
Paper: MicroRNA-630 suppresses tumor metastasis through the TGF-β- miR-630-Slug signaling pathway and correlates inversely with poor prognosis in hepatocellular carcinoma. Wei-xun Chen, et al. Oncotarget. 2016 Apr 19;7(16):22674-22686. PMC5008391, F8
Automatic matches of the figure's words to Homo sapiens gene names (unchecked): TGFB1, TGFB2, TGFB3, JUN, SP1, PSG1, DAND5, SNAI2, ITK, SLC22A3, MIR630

Caption: TGF-β represses miR-630 by regulating the SP1, c-Jun/ miR-630 signaling axis. Moreover, TGF-β can promote EMT by indirectly up-regulating Slug.
